# BltR regulon

Organism: Bacillus pumilus SAFR-032
Source: RegPrecise 3
Regulator type: Transcription factor
Regulation mode: activator
Size: 1 genes in 1 operons
Method: comparative genomics reconstruction; positions are relative to the first gene's start codon

Regulated operons:
Operon yrkN
  Site: GACTATGGAGTTACTCCACCCTT at -32 (score 5.7)
  yrkN (BPUM_1819): Possible acetyltransferase

Biological process: Multidrug resistance
Regulator family: MerR
Regulator locus tag: BPUM_1818
Regulog: BltR - Bacillales
